Source: MetaCyc pathway diagram

Processes:
1. gln + chorismate <=> glu + pyruvate + anthranilate + H+
   catalysed by: anthranilate synthase (TrpG, TrpE); anthranilate synthase (TrpG, TrpE) (inhibited by trp); PhnAB (PhnA, PhnB); anthranilate synthase (TrpE, TrpGD); anthranilate synthase (anthranilate synthase β subunit, anthranilate synthase α subunit); anthranilate synthase (TrpE, TrpD) (needs or is activated by Mg2+) (inhibited by 7-methyl-L-tryptophan, trp)
2. anthranilate + PRPP <=> diphosphate + N-(5-phosphoribosyl)-anthranilate
   catalysed by: TrpGD; TrpD
3. N-(5-phosphoribosyl)-anthranilate => 1-(o-carboxyphenylamino)-1'-deoxyribulose 5'-phosphate
   catalysed by: TrpC; TrpF
4. H+ + 1-(o-carboxyphenylamino)-1'-deoxyribulose 5'-phosphate => (1S,2R)-1-C-(indol-3-yl)glycerol 3-phosphate + CO2 + H2O
   catalysed by: TrpC (inhibited by 5-fluoroanthranilate, 3-methylanthranilate, rCdRP, 4-methylanthranilate, anthranilate, 5-methylanthranilate); TrpC (inhibited by phosphate); TrpC
5. (1S,2R)-1-C-(indol-3-yl)glycerol 3-phosphate <=> D-glyceraldehyde 3-phosphate + indole
   catalysed by: TrpA; TrpA (inhibited by indolepropanol phosphate); IGL; BX1
6. indole + ser => trp + H2O
   catalysed by: TrpB2; tryptophan synthase; TrpB; tryptophan synthase, beta subunit [plastid]

The pathway described above is: L-tryptophan biosynthesis

Identifier: TRPSYN-PWY
